Biosynthesis of lymphostin, neolymphostinol B, lymphostinol, neolymphostin b in Salinispora arenicola CNS-205

Organism: Salinispora arenicola CNS-205 (NCBI taxon 391037)
Biosynthetic class: PKS; NRPS, Type I (release by reductive release)
Locus: CP000850.1, positions 3781645-3805331
Annotation: completeness complete, quality questionable.

Compounds
- lymphostin: C16H14N4O3, 310.1066 Da; SMILES NC1=C(N=C2)C(C2=CC(C(/C=C/OC)=O)=N3)=C3C(NC(C)=O)=C1; bioactivity: inhibitor
- neolymphostinol B: C16H16N4O3, 312.1222 Da; SMILES NC1=C(N=C2)C(C2=CC(C(CCO)=O)=N3)=C3C(NC(CC)=O)=C1; bioactivity: inhibitor
- lymphostinol: C15H14N4O3, 298.1066 Da; SMILES NC1=C(N=C2)C(C2=CC(C(CCO)=O)=N3)=C3C(NC(C)=O)=C1; bioactivity: inhibitor
- neolymphostin b: C17H16N4O3, 324.1222 Da; SMILES NC1=C(N=C2)C(C2=CC(C(/C=C/OC)=O)=N3)=C3C(NC(CC)=O)=C1; bioactivity: inhibitor

Genes, in cluster order
- Sare_3281 (ABV99084.1; 285 aa, + strand): Methyltransferase type 11. predicted role: biosynthetic, additional; domain order oMT
- Sare_3282 (ABV99085.1; 2374 aa, + strand): thioester reductase domain. predicted role: biosynthetic; domain order CAL_domain - ACP - PKS_KS(Modular-KS) - PKS_AT - PKS_DHt - ACP - TD
- Sare_3283 (ABV99086.1; 653 aa, - strand): asparagine synthase (glutamine-hydrolyzing). predicted role: biosynthetic, additional; domains GATase_7, Asn_synthase; EC 6.3.5.4
- Sare_3284 (ABV99087.1; 492 aa, + strand): Xaa-Pro aminopeptidase. predicted role: biosynthetic, additional; EC 3.4.11.9
- Sare_3285 (ABV99088.1; 532 aa, + strand): conserved hypothetical protein
- Sare_3286 (ABV99089.1; 840 aa, + strand): hypothetical protein
- Sare_3287 (ABV99090.1; 197 aa, - strand): conserved hypothetical protein
- Sare_3288 (ABV99091.1; 52 aa, - strand): hypothetical protein
- Sare_3289 (ABV99092.1; 948 aa, + strand): aconitate hydratase 1
- Sare_3290 (ABV99093.1; 82 aa, + strand): conserved hypothetical protein
- Sare_3291 (ABV99094.1; 308 aa, - strand): protein of unknown function RIO1
- Sare_3292 (ABV99095.1; 214 aa, - strand): HAD-superfamily hydrolase, subfamily IA, variant 1. predicted role: biosynthetic, additional
- Sare_3293 (ABV99096.1; 190 aa, + strand): transcriptional regulator, TetR family. predicted role: regulatory

Assembly line
Module 1 on Sare_3282 (PKS modular): ketosynthase - acyltransferase - ACP

References: PMID 19474814, PMID 21815669